Pectin degradation in Aspergillus oryzae (strain ATCC 42149 / RIB 40) (Yellow koji mold)

Class: Glycan metabolism

Sub-pathway: 2-dehydro-3-deoxy-D-gluconate from pectin
Step 1 of 5: Probable pectinesterase A, gene pmeA, UniProt Q2UBD9, EC 3.1.1.11
  [(1->4)-alpha-D-galacturonosyl methyl ester](n) + n H2O = [(1->4)-alpha-D-galacturonosyl](n) + n methanol + n H(+) [RHEA:22380]
  Location: Secreted
  Function: Involved in maceration and soft-rotting of plant tissue.
